Defective MAN1B1 causes MRT15

Organism: Homo sapiens
Source: Reactome R-HSA-4793950

Endoplasmic reticulum mannosyl-oligosaccharide 1,2-alpha-mannosidase (MAN1B1) normally trims single mannose residues from misfolded glycoproteins, targeting them for degradation and thus providing a quality control process for N-glycoyslated proteins. Defects in MAN1B1 can cause mental retardation, autosomal recessive 15 (MRT15; MIM:614202), a disorder resulting in nonsyndromic moderate to severe mental retardation. It is characterised by significantly below average intellectual functioning associated with impaired adaptative behaviour during the developmental period (Rafiq et al. 2010, Rafiq et al. 2011).
PMID: 21763484, 20345473

Part of: Diseases associated with N-glycosylation of proteins

Steps (the source gives no order):

1. Defective MAN1B1 does not hydrolyse 1,2-linked mannose (c branch)
Failed reaction: it does not take place, and no products form. Normal inputs: (un)folded protein:(GlcNAc)2 (Man)9 + H2O
Location: endoplasmic reticulum quality control compartment
Defective catalyst: MAN1B1 mutants, lacking its normal mannosyl-oligosaccharide 1,2-alpha-mannosidase activity (EC 3.2.1.113)
Endoplasmic reticulum mannosyl-oligosaccharide 1,2-alpha-mannosidase (MAN1B1) normally trims single mannose residues from misfolded glycoproteins, targeting them for degradation and thus providing a quality control process for N-glycosylated proteins. Defects in MAN1B1 can cause mental retardation, autosomal recessive 15 (MRT15; MIM:614202), a disorder resulting in nonsyndromic moderate to severe mental retardation. It is characterised by significantly below average intellectual functioning associated with impaired adaptative behaviour during the developmental period (Rafiq et al. 2010, Rafiq et al. 2011). Mutations that can cause MRT15 are E397K, W473* and R334C (Rafiq et al. 2010, Rafiq et al. 2011).
Where:
  (un)folded protein:(GlcNAc)2 (Man)9 = complex of (GlcNAc)2 (Man)9, unfolded protein
  (GlcNAc)2 (Man)9 = N-{alpha-Man-(1->3)-[alpha-Man-(1->2)-alpha-Man-(1->6)]-alpha-Man-(1->6)-[alpha-Man-(1->6)-[alpha-Man-(1->2)-alpha-Man-(1->2)]-alpha-Man-(1->3)]-beta-Man-(1->4)-beta-GlcnAc-(1->4)-beta-GlcNAc}-L-Asn residue
  MAN1B1 mutants = any of MAN1B1 E397K, MAN1B1 R334C, MAN1B1 W473*
PMID: 21763484, 20345473

2. Defective MAN1B1 does not hydrolyse 1,2-linked mannose (a branch)
Failed reaction: it does not take place, and no products form. Normal inputs: (un)folded protein:(GlcNAc)2 (Man)9 + H2O
Location: endoplasmic reticulum quality control compartment
Defective catalyst: MAN1B1 mutants, lacking its normal mannosyl-oligosaccharide 1,2-alpha-mannosidase activity (EC 3.2.1.113)
Endoplasmic reticulum mannosyl-oligosaccharide 1,2-alpha-mannosidase (MAN1B1) normally trims single mannose residues from misfolded glycoproteins, targeting them for degradation and thus providing a quality control process for N-glycosylated proteins. Defects in MAN1B1 can cause mental retardation, autosomal recessive 15 (MRT15; MIM:614202), a disorder resulting in nonsyndromic moderate to severe mental retardation. It is characterised by significantly below average intellectual functioning associated with impaired adaptative behaviour during the developmental period (Rafiq et al. 2010, Rafiq et al. 2011). Mutations that can cause MRT15 are E397K, W473* and R334C (Rafiq et al. 2010, Rafiq et al. 2011).
PMID: 21763484, 20345473

3. Defective MAN1B1 does not hydrolyse 1,2-linked mannose (b branch)
Failed reaction: it does not take place, and no products form. Normal inputs: (un)folded protein:(GlcNAc)2 (Man)9 + H2O
Location: endoplasmic reticulum quality control compartment
Defective catalyst: MAN1B1 mutants, lacking its normal mannosyl-oligosaccharide 1,2-alpha-mannosidase activity (EC 3.2.1.113)
Endoplasmic reticulum mannosyl-oligosaccharide 1,2-alpha-mannosidase (MAN1B1) normally trims single mannose residues from misfolded glycoproteins, targeting them for degradation and thus providing a quality control process for N-glycosylated proteins. Defects in MAN1B1 can cause mental retardation, autosomal recessive 15 (MRT15; MIM:614202), a disorder resulting in nonsyndromic moderate to severe mental retardation. It is characterised by significantly below average intellectual functioning associated with impaired adaptative behaviour during the developmental period (Rafiq et al. 2010, Rafiq et al. 2011). Mutations that can cause MRT15 are E397K, W473* and R334C (Rafiq et al. 2010, Rafiq et al. 2011).
PMID: 21763484, 20345473

4. Defective MAN1B1 does not hydrolyse a second 1,2-linked mannose (a branch)
Failed reaction: it does not take place, and no products form. Normal inputs: H2O + unfolded protein:(GlcNAc)2 (Man)8a
Location: endoplasmic reticulum quality control compartment
Defective catalyst: MAN1B1 mutants, lacking its normal mannosyl-oligosaccharide 1,2-alpha-mannosidase activity (EC 3.2.1.113)
Endoplasmic reticulum mannosyl-oligosaccharide 1,2-alpha-mannosidase (MAN1B1) normally trims single mannose residues from misfolded glycoproteins, targeting them for degradation and thus providing a quality control process for N-glycosylated proteins. Defects in MAN1B1 can cause mental retardation, autosomal recessive 15 (MRT15; MIM:614202), a disorder resulting in nonsyndromic moderate to severe mental retardation. It is characterised by significantly below average intellectual functioning associated with impaired adaptative behaviour during the developmental period (Rafiq et al. 2010, Rafiq et al. 2011). Mutations that can cause MRT15 are E397K, W473* and R334C (Rafiq et al. 2010, Rafiq et al. 2011).
Where:
  unfolded protein:(GlcNAc)2 (Man)8a = complex of unfolded protein, (GlcNAc)2 (Man)8a
  (GlcNAc)2 (Man)8a = N(4)-{alpha-D-Man-(1->2)-alpha-D-Man-(1->3)-[alpha-D-Man-(1->2)-alpha-D-Man-(1->3)-[alpha-D-Man-(1->2)-alpha-D-Man-(1->6)]-alpha-D-Man-(1->6)]-beta-D-Man-(1->4)-beta-D-GlcNAc-(1->4)-beta-D-GlcNAc}-Asn residue
PMID: 21763484, 20345473

Members (1): MAN1B1